Organism: Bos taurus
Type: enzyme
EC: 6.1.1.16
General function: Translation, ribosomal structure and biogenesis

Associated metabolites
L-Cysteine

Protein: Cysteinyl-tRNA synthetase, mitochondrial (gene CARS2, UniProt Q2KIF8, BMDBP00812)